Automatic matches of the figure's words to Homo sapiens gene names (unchecked): CP, HPD, MT-TA

Caption: (a) Maturation pathway for the [NiFe] catalytic site of P. furiosus SHI is based on that proposed for E. coli hydrogenase 3 . HypE and HypF generate thiocyanate in an ATP-dependent process from carbamoyl phosphate (CP). The source of the CO ligand is unknown. The HypCD complex binds the iron atom containing the CN and CO ligands and donates it to the catalytic subunit (PF0894). The Ni atom is provided by the HypAB-SlyD complex in a GTP-dependent reaction. The Ni and Fe atoms in the [NiFe] site are coordinated to PF0894 by the S atoms of four of its Cys residues (indicated by S). Activation of PF0894 requires cleavage of four C-terminal residues (-VVRL) catalyzed by a newly identified peptidase, FrxA (and to a much lesser extent by HycI). It is not known how the biosynthesis of PF0894 is coordinated with that of the other three subunits (PF0891, PF0892 and PF0893) to give catalytically-active SHI. The predicted cofactor content of mature heterotetrameric SHI is shown together with their roles in the reversible production of hydrogen gas from NADPH. The abbreviations used are: CP, carbamoyl phosphate; CO, carbonyl ligand; CN, cyano ligand; FAD, flavin adenine dinucleotide. (b) The expression plasmids utilized for production of SHI in E. coli strain MW4W. The antibiotics refer to the selective marker on each plasmid: Amp, Ampicillin; Sm, Streptomycin; Kan, Kanamycin; Cam, Chloramphenicol.
Paper: Heterologous Expression and Maturation of an NADP-Dependent [NiFe]-Hydrogenase: A Key Enzyme in Biofuel Production. Junsong Sun, et al. PLoS One. 2010;5(5):e10526. PMC2865534, F1
Pathway figure: Heterologous Expression and Maturation of an NADP-Dependent [NiFe]-Hydrogenase: A Key Enzyme in Biofuel Production
